Increase, Mitochondrial dysfunction leads to Occurrence, Cytoplasmic vacuolization (kupffer cell)
Key event relationship 3157, AOP-Wiki
Upstream event: Increase, Mitochondrial dysfunction
Downstream event: Occurrence, Cytoplasmic vacuolization (kupffer cell)

Part of:
- Phospholipase A2 (LPLA2) inhibitors leading to hepatotoxicity (AOP 130)